ARG transport in Streptomyces coelicolor A3(2)
Subsystem of Sco-GEM, a genome-scale metabolic model of Streptomyces coelicolor A3(2). It holds 1 reaction.
The model file names no subsystems; reactions are grouped by the subsystem or pathway that their identifiers have in BiGG, VMH, KEGG or MetaCyc, so a group may be only a fragment of its pathway.

1. arginine/ornithine antiporter (ARGORNt7)
   L-Arginine [extracellular] + Ornithine [cytoplasm] <=> L-Arginine [cytoplasm] + Ornithine [extracellular]